Tgif1 (TGFB-induced factor homeobox 1)
Mus musculus, PhosphoSitePlus regulatory sites

Protein type: DNA-binding; Nuclear receptor co-regulator; Transcription, coactivator/corepressor
UniProt: P70284

Modified sites with a known effect (4):
- K130 ubiquitylation: IEAAMGIkNFMPTLE | function: protein degradation | process: carcinogenesis, inhibited; cell growth, inhibited | PMID 23911286
- T235 phosphorylation: PQSGLFNtPPPTPPD | function: molecular association, regulation | process: carcinogenesis, induced; cell growth, induced; transcription, induced; signaling pathway regulation | protein binding: TWIST1 (induced); TWIST1 (disrupted) | note: TGIF T239D/T235D mutant does not inhibit TWIST1 expression; in  Kras active mutant cells;  TGIF T239D/T235D mutant stimulates proliferation of Capan-2 cells | PMID 31152009; 31268604
- T239 phosphorylation: LFNTPPPtPPDLNQD | function: molecular association, regulation | process: carcinogenesis, induced; cell growth, induced; transcription, induced; signaling pathway regulation | protein binding: TWIST1 (induced); TWIST1 (disrupted) | note: TGIF T239D/T235D mutant does not inhibit TWIST1 expression; in  Kras active mutant cells;  TGIF T239D/T235D mutant stimulates proliferation of Capan-2 cells | PMID 31152009; 31268604
- K259 ubiquitylation: LLVDVALkRAAEMEL | function: protein stabilization | PMID 20064471
